2-cyclopentyl-4-(5-phenyl-1H-pyrrolo(2,3-b)pyridin-3-yl)-benzoic acid
Mus musculus, Comparative Toxicogenomics Database, MeSH C532254

2-cyclopentyl-4-(5-phenyl-1H-pyrrolo(2,3-b)pyridin-3-yl)-benzoic acid analog results in decreased phosphorylation of protein:
- Ndrg1 (PMID 20880397)

Interactions in context:
- 2-cyclopentyl-4-(5-phenyl-1H-pyrrolo(2,3-b)pyridin-3-yl)-benzoic acid analog inhibits the reaction [INS1 protein results in increased phosphorylation of NDRG1 protein] (PMID 20880397)
- 2-cyclopentyl-4-(5-phenyl-1H-pyrrolo(2,3-b)pyridin-3-yl)-benzoic acid deficiency inhibits the reaction [INS1 protein results in increased transport of Sodium] (PMID 20880397)
